Organism: Homo sapiens

Complexes listed under this subunit:
[this subunit] x2 [PDB; PDB:5uhm]
[this subunit] x2, FST x2 [PDB; PDB:5jhw]

Subunit: GDF11